Schizonepetoside A
KEGG compound C17634

Properties:
- Formula: C16H26O7
- Exact mass: 330.1679
- Mol weight: 330.37

Classification:
- Glycosides > O-glycosides > Iridoid glycosides

Cross-references:
- PubChem: 96023978
- KNApSAcK: C00010960
